The PPP in insulin secretion
The Role of the Pentose Phosphate Pathway in Diabetes and Cancer. Tongxin Ge, et al. Front Endocrinol (Lausanne). 2020;11:365. PMC7296058, F3

The role of the PPP in insulin secretion. NADPH from the PPP converts oxidized glutathione (GSSG) to reduced glutathione (GSH). GSH elicits insulin granule exocytosis via SENP1. However, NADPH might inhibit insulin secretion by promoting NADPH oxidases (NOXs).
